MNXR178672: TRANS-RXNAVI-12507.ce

Reaction: aldehydo-D-ribose [side 1] = aldehydo-D-ribose [side 2]
Mass and charge balanced. Transport between compartments.

The same reaction in each source database:
- ModelSEED rxn29247 (TRANS-RXNAVI-12507.ce): RIBOSE [outside] = RIBOSE [inside]
